Relations of Homo sapiens MAP2K4 in PhosphoSitePlus, through Pathway Commons

MAP2K4 changes the state of MAPK10 [PMID 8878481, 9162092, 9362518, 10318845, 10748139, 11062067 and 69 more]; MAPK14 [PMID 7592586, 7693711, 7839144, 7914033, 7997261, 8622669 and 374 more]; MAPK8 [PMID 7600581, 7600582, 7652575, 7839144, 7992057, 8137421 and 302 more]; MAPK9 [PMID 7600581, 7600582, 7992057, 8878481, 9162092, 9305638 and 123 more].
MAP2K4 controls phosphorylation of MAPK10 [PMID 8878481, 9162092, 9362518, 10318845, 10748139, 11062067 and 68 more]; MAPK14 [PMID 7592586, 7693711, 7839144, 7914033, 7997261, 8622669 and 374 more]; MAPK8 [PMID 7600581, 7600582, 7652575, 7839144, 7992057, 8137421 and 301 more]; MAPK9 [PMID 7600581, 7600582, 7992057, 8878481, 9162092, 9305638 and 122 more]; RXRA [PMID 10938283, 20432439].
MAP2K4 has its phosphorylation controlled by AKT1 [PMID 11707464, 15911620, 16000309, 17276500, 19369195, 21983960 and 7 more]; MAP3K11 [PMID 9003778, 9162092, 10727406, 11053428, 11335711, 11971971 and 21 more]; MAP3K5 [PMID 7855889, 7997270, 8974401, 9003778, 9162092, 10727406 and 21 more]; SGK1 [PMID 11707464, 15911620, 16000309, 17276500, 19369195, 21983960 and 7 more]; SRMS [PMID 37020040].